Pathway figure: Pathways for sulfur assimilation, cysteine and methionine biosynthesis, and induction of S-box regulon genes in response to NaOCl stress
Paper: S-Bacillithiolation Protects Against Hypochlorite Stress in Bacillus subtilis as Revealed by Transcriptomics and Redox Proteomics. Bui Khanh Chi, et al. Mol Cell Proteomics. 2011 Nov;10(11):M111.009506. PMC3226405, F7
Possible Homo sapiens genes, matched automatically to the figure's text: SAT1, PHGDH, METTL2B, SH2B2

Caption: Pathways for sulfur assimilation, cysteine and methionine biosynthesis, and induction of S-box regulon genes in response to NaOCl stress. The S-box regulon gene products that are induced in the transcriptome as a result of methionine starvation provoked by the S-bacillithiolation of MetE and YxjG are bold-faced in gray. The transcriptome induction ratios are shown below the gene products. The gene products of the sulfate assimilation pathway (Sat, CysC, CysH, CysJI, CysE) are not induced upon NaOCl stress (except for CysK). The inset shows the transcriptional induction of yitJ in the wild type and ΔbshA mutant using Northern blot analysis before (co) and at different times (10, 30, 60, 90, and 120 min) after exposure to 50 μm NaOCl stress. Abbreviations: APS, adenosine-5′-phosphosulfate; PAPS, 3′-phosphoadenosine-5′-phosphosulfate; OAS, O-acetylserine; N5,N10-THF, 5,10-methylenetetrahydrofolate; N5 -THF, 5-methyltetrahydrofolate; THF, tetrahydrofolate. This figure was adapted from Tomsic et al., 2008 ().
